Members of one enzyme class:

- In C-halide compounds
- In P-halide compounds

These make up enzyme class EC 3.8.-.-: Hydrolases > Acting on halide bonds.
